2'-deoxyribonucleoside-diphosphate:tryparedoxin-disulfide 2'-oxidoreductase
KEGG reaction R08363

## Equation
2'-Deoxyribonucleoside diphosphate + Tryparedoxin disulfide + H2O <=> Ribonucleoside diphosphate + Tryparedoxin

## Compounds
H2O (C00001, H2O)
Ribonucleoside diphosphate (C03723, C5H11O10P2R)
2'-Deoxyribonucleoside diphosphate (C04232, C5H11O9P2R)
Tryparedoxin (C16663)
Tryparedoxin disulfide (C16664)

## Substrate-product pairs
Ribonucleoside diphosphate / 2'-Deoxyribonucleoside diphosphate (RC00613)

## Pathways
Glutathione metabolism (map00480)
Metabolic pathways (map01100)

## Enzymes
ribonucleoside-diphosphate reductase (EC 1.17.4.1)

## Orthologs
ribonucleoside-diphosphate reductase subunit M1 (RRM1, K10807): human RRM1; budding yeast RNR1, RNR3; Arabidopsis RNR1
ribonucleoside-diphosphate reductase subunit M2 (RRM2, K10808): human RRM2B, RRM2; budding yeast RNR4, RNR2; Arabidopsis RNR2A, TSO2
